Caption: Metabolic pathways fueling the RSI. In mammals, L-arginine is formed from citrulline, derived either from dietary glutamine or proline via ornithine and carbamoylphosphate in the mitochondria or from bicarbonate (HCO3−) and ammonia (NH3) via the hepatic urea cycle. Citrulline is then transported via the blood to the kidney where it is converted into arginine. Arginine used for protein formation and (O2-dependent) NO synthesis can be recycled via the arginine/citrulline cycle. NOS activity is inhibited by different methylated arginine residues released by proteolysis (e.g., ADMA). A key interaction between nitrogen and sulfur metabolism is the methylation of arginine using SAM-dependent methyltransferases. SAM is a cofactor produced from methionine and used for methylation of a large number of biomolecules; in the methionine recycling pathway, the removal of one methyl group (-CH3) results in the formation of homocysteine. Depending on the availability of methionine, homocysteine is either recycled to methionine with the help of vitamin B12 and folic acid or is degraded to cystathionine and cysteine. While the latter also serves as precursor of cellular glutathione production, both compounds can generate H2S in the transsulfuration pathway. Not shown here is the formation of ROS via NADPH oxidases, the mitochondrial respiratory chain, and other sources. See for more details. ADMA, asymmetric dimethylarginine; NOS, nitric oxide synthases; SAH, S-adenosyl-homocysteine; SAM, S-adenosyl-methionine.
Paper: The Reactive Species Interactome: Evolutionary Emergence, Biological Significance, and Opportunities for Redox Metabolomics and Personalized Medicine. Miriam M. Cortese-Krott, et al. Antioxid Redox Signal. 2017 Oct 1;27(10):684-712. PMC5576088, F4
Pathway figure: The Reactive Species Interactome: Evolutionary Emergence, Biological Significance, and Opportunities for Redox Metabolomics and Personalized Medicine
